FGD5-AS1 (Homo sapiens): relations recorded in Comparative Toxicogenomics Database
Pathway Commons computed the links between genes from records about chemicals. Many just mean that two genes share a chemical or a treatment in the cited papers.

FGD5-AS1 controls expression of CD274 [PMID 34520751]; CDH1 [PMID 34520751]; CDH2 [PMID 34520751]; VEGFA [PMID 34520751]; ZEB1 [PMID 34520751].
FGD5-AS1 is affected by cyclosporin A [PMID 27989131]; thalidomide [PMID 34520751]; valproic acid [PMID 25979313].